Reaction catalysed:
- alpha-D-glucosamine 6-phosphate + H2O = beta-D-fructose 6-phosphate + NH4(+)
Rhea reactions: alpha-D-glucosamine 6-phosphate + H2O = beta-D-fructose 6-phosphate + NH4(+) (RHEA:12172)
Pathways recorded on its proteins:
- Amino-sugar metabolism; N-acetylneuraminate degradation; D-fructose 6-phosphate from N-acetylneuraminate (266)
- Nucleotide-sugar biosynthesis; UDP-N-acetyl-alpha-D-glucosamine biosynthesis; alpha-D-glucosamine 6-phosphate from D-fructose 6-phosphate (14)
- Glycan degradation; chitin degradation (1)

Swiss-Prot proteins (287 in 282 organisms):
- Acholeplasma laidlawii (strain PG-8A): nagB (A9NEX8)
- Actinobacillus pleuropneumoniae serotype 3 (strain JL03): nagB (B0BSS6)
- Actinobacillus pleuropneumoniae serotype 5b (strain L20): nagB (A3N353)
- Actinobacillus pleuropneumoniae serotype 7 (strain AP76): nagB (B3GZ06)
- Aedes aegypti (Yellowfever mosquito) (Culex aegypti): Gnpda1 (Q16HW7)
- Aeromonas hydrophila subsp. hydrophila (strain ATCC 7966 / DSM 30187 / BCRC 13018 / CCUG 14551 / JCM 1027 / KCTC 2358 / NCIMB 9240 / NCTC 8049): nagB (A0KIG3)
- Aeromonas salmonicida (strain A449): nagB (A4SPM2)
- Aliivibrio fischeri (strain ATCC 700601 / ES114) (Vibrio fischeri): nagB (Q5E294)
- Aliivibrio fischeri (strain MJ11) (Vibrio fischeri): nagB (B5FBU7)
- Aliivibrio salmonicida (strain LFI1238) (Vibrio salmonicida (strain LFI1238)): nagB (B6EN78)
- Alkaliphilus metalliredigens (strain QYMF): nagB (A6TVP5)
- Alkaliphilus oremlandii (strain OhILAs) (Clostridium oremlandii (strain OhILAs)): nagB (A8MIX7)
- Anopheles gambiae (African malaria mosquito): Gnpda1 (Q5TNH5)
- Arthrobacter sp. (strain FB24): nagB (A0JY49)
- Bacillus anthracis: nagB (Q81MH5)
- Bacillus anthracis (strain A0248): nagB (C3P761)
- Bacillus anthracis (strain CDC 684 / NRRL 3495): nagB (C3LIR9)
- Bacillus cereus (strain 03BB102): nagB (C1EQS8)
- Bacillus cereus (strain AH187): nagB (B7HN32)
- Bacillus cereus (strain AH820): nagB (B7JL33)
- Bacillus cereus (strain ATCC 10987 / NRS 248): nagB (Q731P4)
- Bacillus cereus (strain ATCC 14579 / DSM 31 / CCUG 7414 / JCM 2152 / NBRC 15305 / NCIMB 9373 / NCTC 2599 / NRRL B-3711): nagB (Q819D1)
- Bacillus cereus (strain B4264): nagB (B7H945)
- Bacillus cereus (strain G9842): nagB (B7IWG6)
- Bacillus cereus (strain Q1): nagB (B9IWR7)
- Bacillus cereus (strain ZK / E33L): nagB (Q635M6)
- Bacillus cytotoxicus (strain DSM 22905 / CIP 110041 / 391-98 / NVH 391-98): nagB (A7GS78)
- Bacillus mycoides (strain KBAB4) (Bacillus weihenstephanensis): nagB (A9VFF7)
- Bacillus pumilus (strain SAFR-032): nagB (A8FHS6)
- Bacillus subtilis (strain 168): gamA (O31458), nagB (O35000)
- Bacillus thuringiensis (strain Al Hakam): nagB (A0RI59)
- Bacillus thuringiensis subsp. konkukian (strain 97-27): nagB (Q6HEB2)
- Bacillus velezensis (strain DSM 23117 / BGSC 10A6 / LMG 26770 / FZB42) (Bacillus amyloliquefaciens subsp. plantarum): nagB (A7Z975)
- Bacteroides fragilis (strain ATCC 25285 / DSM 2151 / CCUG 4856 / JCM 11019 / LMG 10263 / NCTC 9343 / Onslow / VPI 2553 / EN-2): nagB (Q5LGU0)
- Bacteroides fragilis (strain YCH46): nagB (Q64XP2)
- Bacteroides thetaiotaomicron (strain ATCC 29148 / DSM 2079 / JCM 5827 / CCUG 10774 / NCTC 10582 / VPI-5482 / E50): nagB (Q8A094)
- Beutenbergia cavernae (strain ATCC BAA-8 / DSM 12333 / CCUG 43141 / JCM 11478 / NBRC 16432 / NCIMB 13614 / HKI 0122): nagB (C5BY94)
- Bifidobacterium longum (strain DJO10A): nagB (B3DQQ9)
- Bifidobacterium longum (strain NCC 2705): nagB (Q8G4N5)
- Bifidobacterium longum subsp. infantis (strain ATCC 15697 / DSM 20088 / JCM 1222 / NCTC 11817 / S12): nagB (B7GQA1)
- Blochmanniella floridana: nagB (Q7VR99)
- Borrelia garinii subsp. bavariensis (strain ATCC BAA-2496 / DSM 23469 / PBi) (Borreliella bavariensis): nagB (Q662L3)
- Borrelia hermsii (strain HS1 / DAH): nagB (B2RZL5)
- Borreliella afzelii (strain PKo) (Borrelia afzelii): nagB (Q0SP13)
- Borreliella burgdorferi (strain ATCC 35210 / DSM 4680 / CIP 102532 / B31) (Borrelia burgdorferi): nagB (O30564)
- Borreliella burgdorferi (strain ZS7) (Borrelia burgdorferi): nagB (B7J183)
- Bos taurus (Bovine): GNPDA1 (A4FV08), GNPDA2 (Q17QL1)
- Brevibacillus brevis (strain 47 / JCM 6285 / NBRC 100599): nagB (C0ZJF8)
- Caenorhabditis elegans: T03F6.3 (Q9XVJ2)
- Caldanaerobacter subterraneus subsp. tengcongensis (strain DSM 15242 / JCM 11007 / NBRC 100824 / MB4) (Thermoanaerobacter tengcongensis): nagB (Q8R5T0)
- Candida albicans (strain SC5314 / ATCC MYA-2876) (Yeast): NAG1 (Q04802)
- Cellvibrio japonicus (strain Ueda107) (Pseudomonas fluorescens subsp. cellulosa): nagB (B3PBV0)
- Citrobacter koseri (strain ATCC BAA-895 / CDC 4225-83 / SGSC4696): nagB (A8AJE0)
- Clostridioides difficile (strain 630) (Peptoclostridium difficile): nagB (Q18AL0)
- Clostridium acetobutylicum (strain ATCC 824 / DSM 792 / JCM 1419 / IAM 19013 / LMG 5710 / NBRC 13948 / NRRL B-527 / VKM B-1787 / 2291 / W): nagB (Q97MK9)
- Clostridium beijerinckii (strain ATCC 51743 / NCIMB 8052) (Clostridium acetobutylicum): nagB (A6M241)
- Clostridium botulinum (strain 657 / Type Ba4): nagB (C3L2N7)
- Clostridium botulinum (strain ATCC 19397 / Type A): nagB (A7FX73)
- Clostridium botulinum (strain Alaska E43 / Type E3): nagB (B2V163)
- Clostridium botulinum (strain Eklund 17B / Type B): nagB (B2TL69)
- Clostridium botulinum (strain Hall / ATCC 3502 / NCTC 13319 / Type A): nagB (A5I5R9)
- Clostridium botulinum (strain Kyoto / Type A2): nagB (C1FV12)
- Clostridium botulinum (strain Langeland / NCTC 10281 / Type F): nagB (A7GH51)
- Clostridium botulinum (strain Loch Maree / Type A3): nagB (B1KZ07)
- Clostridium botulinum (strain Okra / Type B1): nagB (B1IKY4)
- Clostridium novyi (strain NT): nagB (A0PYW1)
- Clostridium perfringens (strain 13 / Type A): nagB (Q8XHP8)
- Clostridium perfringens (strain ATCC 13124 / DSM 756 / JCM 1290 / NCIMB 6125 / NCTC 8237 / Type A): nagB (Q0TML8)
- Clostridium perfringens (strain SM101 / Type A): nagB (Q0SQB4)
- Clostridium tetani (strain Massachusetts / E88): nagB (Q890L6)
- Colwellia psychrerythraea (strain 34H / ATCC BAA-681) (Vibrio psychroerythus): nagB (Q487K8)
- Corynebacterium aurimucosum (strain ATCC 700975 / DSM 44827 / CIP 107346 / CN-1) (Corynebacterium nigricans): nagB (C3PJW6)
- Corynebacterium diphtheriae (strain ATCC 700971 / NCTC 13129 / Biotype gravis): nagB (Q6NJ91)
- Corynebacterium efficiens (strain DSM 44549 / YS-314 / AJ 12310 / JCM 11189 / NBRC 100395): nagB (Q8FMI6)
- Corynebacterium glutamicum (strain ATCC 13032 / DSM 20300 / JCM 1318 / BCRC 11384 / CCUG 27702 / LMG 3730 / NBRC 12168 / NCIMB 10025 / NRRL B-2784 / 534): nagB (Q8NMD4)
- Corynebacterium glutamicum (strain R): nagB (A4QH44)
- Corynebacterium kroppenstedtii (strain DSM 44385 / JCM 11950 / CIP 105744 / CCUG 35717): nagB (C4LL80)
- Corynebacterium urealyticum (strain ATCC 43042 / DSM 7109): nagB (B1VI88)
- Cronobacter sakazakii (strain ATCC BAA-894) (Enterobacter sakazakii): nagB (A7MQT6)
- Cutibacterium acnes (strain DSM 16379 / KPA171202) (Propionibacterium acnes): nagB (Q6AAI8)
- Dictyostelium discoideum (Social amoeba): gnpda1 (Q54XK9)
- Drosophila melanogaster (Fruit fly): Gnpda (Q9VMP9)
- Drosophila pseudoobscura pseudoobscura (Fruit fly): Gnpda (Q29NT9)
- Edwardsiella ictaluri (strain 93-146): nagB (C5BGA6)
- Enterobacter sp. (strain 638): nagB (A4W844)
- Enterococcus faecalis (strain ATCC 700802 / V583): nagB (P59687)
- Erwinia tasmaniensis (strain DSM 17950 / CFBP 7177 / CIP 109463 / NCPPB 4357 / Et1/99): nagB (B2VBN5)
- Escherichia coli (strain 55989 / EAEC): nagB (B7L9L4)
- Escherichia coli (strain ATCC 8739 / DSM 1576 / NBRC 3972 / NCIMB 8545 / WDCM 00012 / Crooks): nagB (B1IY50)
- Escherichia coli (strain K12 / DH10B): nagB (B1X6L1)
- Escherichia coli (strain K12 / MC4100 / BW2952): nagB (C4ZWF4)
- Escherichia coli (strain K12): nagB (P0A759)
- Escherichia coli (strain SE11): nagB (B6HYN6)
- Escherichia coli (strain SMS-3-5 / SECEC): nagB (B1LLC0)
- Escherichia coli (strain UTI89 / UPEC): nagB (Q1REP9)
- Escherichia coli O127:H6 (strain E2348/69 / EPEC): nagB (B7UKV0)
- Escherichia coli O139:H28 (strain E24377A / ETEC): nagB (A7ZJ60)
- Escherichia coli O157:H7: nagB (P0A760)
- Escherichia coli O157:H7 (strain EC4115 / EHEC): nagB (B5YQM0)
- Escherichia coli O17:K52:H18 (strain UMN026 / ExPEC): nagB (B7N9S4)
- Escherichia coli O1:K1 / APEC: nagB (A1A8T7)
- Escherichia coli O45:K1 (strain S88 / ExPEC): nagB (B7MFT4)
- Escherichia coli O6:H1 (strain CFT073 / ATCC 700928 / UPEC): nagB (Q8FJX7)
- Escherichia coli O6:K15:H31 (strain 536 / UPEC): nagB (Q0TK13)
- Escherichia coli O7:K1 (strain IAI39 / ExPEC): nagB (B7NMM9)
- Escherichia coli O8 (strain IAI1): nagB (B7M5J6)
- Escherichia coli O81 (strain ED1a): nagB (B7MPI3)
- Escherichia coli O9:H4 (strain HS): nagB (A7ZXT7)
- Escherichia fergusonii (strain ATCC 35469 / DSM 13698 / CCUG 18766 / IAM 14443 / JCM 21226 / LMG 7866 / NBRC 102419 / NCTC 12128 / CDC 0568-73): nagB (B7LKT5)
- Exiguobacterium artemiae (strain DSM 17290 / CCUG 55495 / CIP 109462 / JCM 13490 / 255-15) (Exiguobacterium sibiricum): nagB (B1YJ30)
- Exiguobacterium sp. (strain ATCC BAA-1283 / AT1b): nagB (C4L2C5)
- Fusobacterium nucleatum subsp. nucleatum (strain ATCC 25586 / DSM 15643 / BCRC 10681 / CIP 101130 / JCM 8532 / KCTC 2640 / LMG 13131 / VPI 4355): nagB (Q8REG1)
- Geobacillus sp. (strain WCH70): nagB (C5D3L0)
- Giardia intestinalis (Giardia lamblia): GPI1 (O97439), GPI2 (O97440)
- Glaesserella parasuis serovar 5 (strain SH0165) (Haemophilus parasuis): nagB (B8F877)
- Haemophilus ducreyi (strain 35000HP / ATCC 700724): nagB (Q7VKN1)
- Haemophilus influenzae (strain 86-028NP): nagB (Q4QP46)
- Haemophilus influenzae (strain ATCC 51907 / DSM 11121 / KW20 / Rd): nagB (P44538)
- Haemophilus influenzae (strain PittEE): nagB (A5UB10)
- Hahella chejuensis (strain KCTC 2396): nagB (Q2S6X5)
- Halalkalibacterium halodurans (strain ATCC BAA-125 / DSM 18197 / FERM 7344 / JCM 9153 / C-125) (Bacillus halodurans): nagB (Q9KFQ8)
- Halothermothrix orenii (strain H 168 / OCM 544 / DSM 9562): nagB (B8D185)
- Histophilus somni (strain 129Pt) (Haemophilus somnus): nagB (Q0I4B9)
- Histophilus somni (strain 2336) (Haemophilus somnus): nagB (B0UUN2)
- Homo sapiens (Human): GNPDA1 (P46926), GNPDA2 (Q8TDQ7)
- Klebsiella pneumoniae subsp. pneumoniae (strain ATCC 700721 / MGH 78578): nagB (A6T6C1)
- Klebsiella variicola (strain 342) (Klebsiella pneumoniae): nagB (B5XZG9)
- Lachnoclostridium phytofermentans (strain ATCC 700394 / DSM 18823 / ISDg) (Clostridium phytofermentans): nagB (A9KIR8)
- Lacticaseibacillus paracasei (strain ATCC 334 / BCRC 17002 / CCUG 31169 / CIP 107868 / KCTC 3260 / NRRL B-441) (Lactobacillus paracasei): nagB (Q033M5)
- Lactiplantibacillus plantarum (strain ATCC BAA-793 / NCIMB 8826 / WCFS1) (Lactobacillus plantarum): nagB (Q88ZS6)
- Lactobacillus acidophilus (strain ATCC 700396 / NCK56 / N2 / NCFM): nagB (Q5FHT1)
- Lactobacillus delbrueckii subsp. bulgaricus (strain ATCC 11842 / DSM 20081 / BCRC 10696 / JCM 1002 / NBRC 13953 / NCIMB 11778 / NCTC 12712 / WDCM 00102 / Lb 14): nagB (Q1G817)
- Lactobacillus delbrueckii subsp. bulgaricus (strain ATCC BAA-365 / Lb-18): nagB (Q047I3)
- Lactobacillus helveticus (strain DPC 4571): nagB (A8YTN8)
- Lactobacillus johnsonii (strain CNCM I-12250 / La1 / NCC 533): nagB (Q74HC4)
- Lactococcus lactis subsp. cremoris (strain MG1363): nagB (A2RJR7)
- Lactococcus lactis subsp. cremoris (strain SK11): nagB (Q02Y08)
- Lactococcus lactis subsp. lactis (strain IL1403) (Streptococcus lactis): nagB (Q9CFA8)
- Latilactobacillus sakei subsp. sakei (strain 23K) (Lactobacillus sakei subsp. sakei): nagB (Q38YK9)
- Leuconostoc citreum (strain KM20): nagB (B1MX39)
- Leuconostoc mesenteroides subsp. mesenteroides (strain ATCC 8293 / DSM 20343 / BCRC 11652 / CCM 1803 / JCM 6124 / NCDO 523 / NBRC 100496 / NCIMB 8023 / NCTC 12954 / NRRL B-1118 / 37Y): nagB (Q03Z95)
- Ligilactobacillus salivarius (strain UCC118) (Lactobacillus salivarius): nagB (Q1WS60)
- Limosilactobacillus reuteri (strain DSM 20016) (Lactobacillus reuteri): nagB (A5VKB2)
- Listeria innocua serovar 6a (strain ATCC BAA-680 / CLIP 11262): nagB (Q92D64)
- Listeria monocytogenes serotype 4a (strain HCC23): nagB (B8DEH8)
- Listeria monocytogenes serotype 4b (strain CLIP80459): nagB (C1L1M8)
- Listeria monocytogenes serotype 4b (strain F2365): nagB (Q721K9)
- Listeria monocytogenes serovar 1/2a (strain ATCC BAA-679 / EGD-e): nagB (Q8Y8E7)
- Listeria welshimeri serovar 6b (strain ATCC 35897 / DSM 20650 / CCUG 15529 / CIP 8149 / NCTC 11857 / SLCC 5334 / V8): nagB (A0AH75)
- Lysinibacillus sphaericus (Bacillus sphaericus): nagB (P59686)
- Lysinibacillus sphaericus (strain C3-41): nagB (B1HUU8)
- Malacoplasma penetrans (strain HF-2) (Mycoplasma penetrans): nagB (Q8EWM7)
- Mannheimia succiniciproducens (strain KCTC 0769BP / MBEL55E): nagB (Q65QE8)
- Maridesulfovibrio salexigens (strain ATCC 14822 / DSM 2638 / NCIMB 8403 / VKM B-1763) (Desulfovibrio salexigens): nagB (C6C0A2)
- Marinomonas sp. (strain MWYL1): nagB (A6VVU9)
- Mesocricetus auratus (Golden hamster): GNPDA1 (Q64422)
- Mus musculus (Mouse): Gnpda1 (O88958), Gnpda2 (Q9CRC9)
- Mycolicibacterium smegmatis (strain ATCC 700084 / mc(2)155) (Mycobacterium smegmatis): nagB (A0QU88)
- Mycoplasma mycoides subsp. mycoides SC (strain CCUG 32753 / NCTC 10114 / PG1): nagB (Q6MSF4)
- Mycoplasmopsis pulmonis (strain UAB CTIP) (Mycoplasma pulmonis): nagB (Q98QJ9)
- Oceanobacillus iheyensis (strain DSM 14371 / CIP 107618 / JCM 11309 / KCTC 3954 / HTE831): nagB (Q8ESL6)
- Oenococcus oeni (strain ATCC BAA-331 / PSU-1): nagB (Q04G36)
- Parabacteroides distasonis (strain ATCC 8503 / DSM 20701 / CIP 104284 / JCM 5825 / NCTC 11152): nagB (A6LHV2)
- Pasteurella multocida (strain Pm70): nagB (Q9CMF4)
- Pectobacterium atrosepticum (strain SCRI 1043 / ATCC BAA-672) (Erwinia carotovora subsp. atroseptica): nagB (Q6D7J9)
- Pectobacterium carotovorum subsp. carotovorum (strain PC1): nagB (C6DBY4)
- Pediococcus pentosaceus (strain ATCC 25745 / CCUG 21536 / LMG 10740 / 183-1w): nagB (Q03H91)
- Phocaeicola vulgatus (strain ATCC 8482 / DSM 1447 / JCM 5826 / CCUG 4940 / NBRC 14291 / NCTC 11154) (Bacteroides vulgatus): nagB (A6L7Q8)
- Photorhabdus laumondii subsp. laumondii (strain DSM 15139 / CIP 105565 / TT01) (Photorhabdus luminescens subsp. laumondii): nagB (Q7MB61)
- Pongo abelii (Sumatran orangutan) (Pongo pygmaeus abelii): GNPDA1 (Q5R8T8)
- Porphyromonas gingivalis (strain ATCC 33277 / DSM 20709 / CIP 103683 / JCM 12257 / NCTC 11834 / 2561): nagB (B2RJ01)
- Porphyromonas gingivalis (strain ATCC BAA-308 / W83): nagB (Q7MW43)
- Proteus mirabilis (strain HI4320): nagB (B4ESJ0)
- Pseudarthrobacter chlorophenolicus (strain ATCC 700700 / DSM 12829 / CIP 107037 / JCM 12360 / KCTC 9906 / NCIMB 13794 / A6) (Arthrobacter chlorophenolicus): nagB (B8HAX3)
- Pseudoalteromonas translucida (strain TAC 125): nagB (Q3ID09)
- Psychromonas ingrahamii (strain DSM 17664 / CCUG 51855 / 37): nagB (A1SS81)
- Rhodococcus jostii (strain RHA1): nagB (Q0SGH6)
- Rhodococcus opacus (strain B4): nagB (C1AW66)
- Rhodopirellula baltica (strain DSM 10527 / NCIMB 13988 / SH1): nagB (Q7UVM5)
- Salmonella agona (strain SL483): nagB (B5EZC1)
- Salmonella arizonae (strain ATCC BAA-731 / CDC346-86 / RSK2980): nagB (A9MKA9)
- Salmonella choleraesuis (strain SC-B67): nagB (Q57RQ0)
- Salmonella dublin (strain CT_02021853): nagB (B5FNB9)
- Salmonella enteritidis PT4 (strain P125109): nagB (B5QWC8)
- Salmonella gallinarum (strain 287/91 / NCTC 13346): nagB (B5R824)
- Salmonella heidelberg (strain SL476): nagB (B4TB82)
- Salmonella newport (strain SL254): nagB (B4SYN7)
- Salmonella paratyphi A (strain AKU_12601): nagB (B5BCC5)
- Salmonella paratyphi A (strain ATCC 9150 / SARB42): nagB (Q5PCH6)
- Salmonella paratyphi B (strain ATCC BAA-1250 / SPB7): nagB (A9MUG8)
- Salmonella paratyphi C (strain RKS4594): nagB (C0PWA5)
- Salmonella schwarzengrund (strain CVM19633): nagB (B4TPZ8)
- Salmonella typhi: nagB (Q8Z8G0)
- Salmonella typhimurium (strain LT2 / SGSC1412 / ATCC 700720): nagB (Q8ZQX7)
- Serratia proteamaculans (strain 568): nagB (A8GB41)
- Shewanella halifaxensis (strain HAW-EB4): nagB (B0TTP5)
- Shewanella loihica (strain ATCC BAA-1088 / PV-4): nagB (A3QB39)
- Shewanella sediminis (strain HAW-EB3): nagB (A8FRI2)
- Shewanella sp. (strain ANA-3): agaS (A0KYQ7)
- Shewanella woodyi (strain ATCC 51908 / MS32): nagB (B1KFS0)
- Shigella boydii serotype 18 (strain CDC 3083-94 / BS512): nagB (B2TU53)
- Shigella boydii serotype 4 (strain Sb227): nagB (Q324M6)
- Shigella dysenteriae serotype 1 (strain Sd197): nagB (Q32IQ2)
- Shigella flexneri: nagB (P59688)
- Shigella flexneri serotype 5b (strain 8401): nagB (Q0T6S6)
- Shigella sonnei (strain Ss046): nagB (Q3Z4C2)
- Shouchella clausii (strain KSM-K16) (Alkalihalobacillus clausii): nagB (Q5WHY0)
- Staphylococcus aureus (strain COL): nagB (Q5HIA6)
- Staphylococcus aureus (strain JH1): nagB (A6TZ46)
- Staphylococcus aureus (strain JH9): nagB (A5IQC3)
- Staphylococcus aureus (strain MRSA252): nagB (Q6GJA0)
- Staphylococcus aureus (strain MSSA476): nagB (Q6GBR8)
- Staphylococcus aureus (strain MW2): nagB (P65513)
- Staphylococcus aureus (strain Mu3 / ATCC 700698): nagB (A7WZ06)
- Staphylococcus aureus (strain Mu50 / ATCC 700699): nagB (P65512)
- Staphylococcus aureus (strain N315): nagB (P99125)
- Staphylococcus aureus (strain NCTC 8325 / PS 47): nagB (Q2G0K8)
- Staphylococcus aureus (strain Newman): nagB (A6QEM2)
- Staphylococcus aureus (strain USA300 / TCH1516): nagB (A8YZR7)
- Staphylococcus aureus (strain USA300): nagB (Q2FJ71)
- Staphylococcus aureus (strain bovine RF122 / ET3-1): nagB (Q2YS95)
- Staphylococcus epidermidis (strain ATCC 12228 / FDA PCI 1200): nagB (Q8CTR3)
- Staphylococcus epidermidis (strain ATCC 35984 / DSM 28319 / BCRC 17069 / CCUG 31568 / BM 3577 / RP62A): nagB (Q5HRH8)
- Staphylococcus haemolyticus (strain JCSC1435): nagB (Q4L9T8)
- Staphylococcus saprophyticus subsp. saprophyticus (strain ATCC 15305 / DSM 20229 / NCIMB 8711 / NCTC 7292 / S-41): nagB (Q49VB6)
- Streptococcus agalactiae serotype III (strain NEM316): nagB (P65514)
- Streptococcus agalactiae serotype Ia (strain ATCC 27591 / A909 / CDC SS700): nagB (Q3K1Q7)
- Streptococcus agalactiae serotype V (strain ATCC BAA-611 / 2603 V/R): nagB (P65515)
- Streptococcus equi subsp. equi (strain 4047): nagB (C0M970)
- Streptococcus equi subsp. zooepidemicus (strain H70): nagB (C0MCU1)
- Streptococcus equi subsp. zooepidemicus (strain MGCS10565): nagB (B4U206)
- Streptococcus gordonii (strain Challis / ATCC 35105 / BCRC 15272 / CH1 / DL1 / V288): nagB (A8AYK4)
- Streptococcus mutans serotype c (strain ATCC 700610 / UA159): nagB (Q8DV70)
- Streptococcus pneumoniae (strain 70585): nagB (C1C814)
- Streptococcus pneumoniae (strain ATCC 700669 / Spain 23F-1): nagB (B8ZKX4)
- Streptococcus pneumoniae (strain ATCC BAA-255 / R6): nagB (Q8DPA1)
- Streptococcus pneumoniae (strain Hungary19A-6): nagB (B1ICL5)
- Streptococcus pneumoniae (strain JJA): nagB (C1CF03)
- Streptococcus pneumoniae (strain P1031): nagB (C1CLC3)
- Streptococcus pneumoniae (strain Taiwan19F-14): nagB (C1CQU2)
- Streptococcus pneumoniae serotype 19F (strain G54): nagB (B5E5S3)
- Streptococcus pneumoniae serotype 2 (strain D39 / NCTC 7466): nagB (Q04JT5)
- Streptococcus pneumoniae serotype 4 (strain ATCC BAA-334 / TIGR4): nagB (Q97Q16)
- Streptococcus pyogenes serotype M1: nagB (Q99Z50)
- Streptococcus pyogenes serotype M18 (strain MGAS8232): nagB (Q8P0E0)
- Streptococcus pyogenes serotype M3 (strain ATCC BAA-595 / MGAS315): nagB (P0DC66)
- Streptococcus pyogenes serotype M3 (strain SSI-1): nagB (P0DC67)
- Streptococcus pyogenes serotype M49 (strain NZ131): nagB (B5XM45)
- Streptococcus pyogenes serotype M5 (strain Manfredo): nagB (A2RDX6)
- Streptococcus pyogenes serotype M6 (strain ATCC BAA-946 / MGAS10394): nagB (Q5XBG4)
- Streptococcus sanguinis (strain SK36): nagB (A3CLX4)
- Streptococcus suis (strain 05ZYH33): nagB (A4VU11)
- Streptococcus suis (strain 98HAH33): nagB (A4W0A3)
- Streptococcus thermophilus (strain ATCC BAA-491 / LMD-9): nagB (Q03LS1)
- Streptococcus uberis (strain ATCC BAA-854 / 0140J): nagB (B9DWG4)
- Streptomyces avermitilis (strain ATCC 31267 / DSM 46492 / JCM 5070 / NBRC 14893 / NCIMB 12804 / NRRL 8165 / MA-4680): nagB (P59689)
- Streptomyces coelicolor (strain ATCC BAA-471 / A3(2) / M145): nagB (Q9K487)
- Thermoanaerobacter pseudethanolicus (strain ATCC 33223 / 39E) (Clostridium thermohydrosulfuricum): nagB (B0K934)
- Thermoanaerobacter sp. (strain X514): nagB (B0K0J7)
- Thermococcus kodakarensis (strain ATCC BAA-918 / JCM 12380 / KOD1) (Pyrococcus kodakaraensis (strain KOD1)): glmD (Q5JDU3)
- Tolumonas auensis (strain DSM 9187 / NBRC 110442 / TA 4): nagB (C4L889)
- Treponema denticola (strain ATCC 35405 / DSM 14222 / CIP 103919 / JCM 8153 / KCTC 15104): nagB (Q73QV6)
- Vibrio atlanticus (strain LGP32) (Vibrio splendidus (strain Mel32)): nagB (B7VTI0)
- Vibrio campbellii (strain ATCC BAA-1116): nagB (A7N5W3)
- Vibrio cholerae serotype O1 (strain ATCC 39315 / El Tor Inaba N16961): nagB (Q9KKS5)
- Vibrio cholerae serotype O1 (strain ATCC 39541 / Classical Ogawa 395 / O395): nagB (A5F125)
- Vibrio cholerae serotype O1 (strain M66-2): nagB (C3LWT7)
- Vibrio parahaemolyticus serotype O3:K6 (strain RIMD 2210633): nagB (Q87K60)
- Vibrio vulnificus (strain CMCP6): nagB (Q8D4T9)
- Vibrio vulnificus (strain YJ016): nagB (Q7MGE1)
- Xenopus laevis (African clawed frog): gnpda2 (Q6PA43)
- Xenopus tropicalis (Western clawed frog) (Silurana tropicalis): gnpda2 (A4IHW6)
- Yersinia enterocolitica serotype O:8 / biotype 1B (strain NCTC 13174 / 8081): nagB (A1JQE8)
- Yersinia pestis: nagB (Q8ZDE1)
- Yersinia pestis (strain Pestoides F): nagB (A4TNY0)
- Yersinia pestis bv. Antiqua (strain Angola): nagB (A9R7S4)
- Yersinia pestis bv. Antiqua (strain Antiqua): nagB (Q1C537)
- Yersinia pestis bv. Antiqua (strain Nepal516): nagB (Q1CKN7)
- Yersinia pseudotuberculosis serotype I (strain IP32953): nagB (Q66DC7)
- Yersinia pseudotuberculosis serotype IB (strain PB1/+): nagB (B2K8A2)
- Yersinia pseudotuberculosis serotype O:1b (strain IP 31758): nagB (A7FKU3)
- Yersinia pseudotuberculosis serotype O:3 (strain YPIII): nagB (B1JG88)

This is EC 3.5.99.6, glucosamine-6-phosphate deaminase.
Other names: GlcN6P deaminase; glucosamine-6-phosphate isomerase; glucosamine phosphate deaminase; phosphoglucosamine isomerase; phosphoglucosaminisomerase
Class: Hydrolases (EC 3.-.-.-) > Acting on carbon-nitrogen bonds, other than peptide bonds (EC 3.5.-.-) > In other compounds (EC 3.5.99.-)
Comments:
- Isomerization of the aldose-ketose type converts the -CH(-NH2)-CH=O group of glucosamine 6-phosphate into -C(=NH)-CH2-OH, forming 2-deoxy-2-imino-D-arabino-hexitol which then hydrolyzes to yield fructose 6-phosphate and ammonia.
- N-acetyl-D-glucosamine 6-phosphate, which is not broken down, activates the enzyme.
- Formerly EC 5.3.1.10.
